# DEFB103B
Organism: Homo sapiens

Receptors in cell-cell communication lists:
CCR2 (C-C chemokine receptor type 2): listed by CellTalkDB, ConnectomeDB2025, ICELLNET v2, LRdb, NicheNet v2, OmniPath ligrecextra, Ramilowski 2015, connectomeDB2020, iTALK; Chemokine; secreted ligand; literature supported; PMID 20483750, 23390582
CCR6 (C-C chemokine receptor type 6): listed by CellTalkDB, ConnectomeDB2025, ICELLNET v2, LRdb, NicheNet v2, OmniPath ligrecextra, Ramilowski 2015, connectomeDB2020, iTALK; Chemokine; secreted ligand; literature supported; PMID 20483750, 23390582, 11714836
MC1R (Melanocyte-stimulating hormone receptor): listed by ConnectomeDB2025; PMID 22364200